Curated lipid reactions of one Homo sapiens enzyme (SwissLipids):

- 1-acyl-sn-glycero-3-phospho-L-serine + Fatty acyl-CoA => CoA + 1,2-diacyl-sn-glycero-3-phospho-L-serine [RHEA:33192]
- (9Z)-octadecenoyl-CoA + 1-hexadecanoyl-sn-glycero-3-phosphocholine => CoA + 1-hexadecanoyl-2-(9Z-octadecenoyl)-sn-glycero-3-phosphocholine [RHEA:35992]
- (9Z,12Z)-octadecadienoyl-CoA + 1-(9Z-octadecenoyl)-sn-glycero-3-phospho-L-serine => CoA + 1-(9Z-octadecenoyl)-2-(9Z,12Z-octadecadienoyl)-sn-glycero-3-phospho-L-serine [RHEA:37376]
- 1-(9Z-octadecenoyl)-sn-glycero-3-phospho-L-serine + (9Z)-hexadecenoyl-CoA => 1-(9Z-octadecenoyl)-2-(9Z-hexadecenoyl)-sn-glycero-3-phospho-L-serine + CoA [RHEA:37400]
- 1-(9Z-octadecenoyl)-sn-glycero-3-phospho-L-serine + octadecanoyl-CoA => CoA + 1-(9Z-octadecenoyl)-2-octadecanoyl-sn-glycero-3-phospho-L-serine [RHEA:37404]
- 1-(9Z-octadecenoyl)-sn-glycero-3-phospho-L-serine + (9Z)-octadecenoyl-CoA => CoA + 1,2-di-(9Z-octadecenoyl)-sn-glycero-3-phospho-L-serine [RHEA:37408]

The entry described above is MBOAT1 (Membrane-bound glycerophospholipid O-acyltransferase 1, Q6ZNC8), Homo sapiens.